3-Amino-2-oxopropyl phosphate (cpd08449) in ModelSEED biochemistry

formula C3H7NO5P, charge -1, mass 169.0; SMILES [NH3+]CC(=O)COP(=O)([O-])[O-]; InChIKey HIQNVODXENYOFK-UHFFFAOYSA-M

Synonyms: 1-Amino-3-(phosphohydroxy)propan-2-one; 1-amino-propan-2-one 3-phosphate; 1-amino-propan-2-one-3-phosphate; 3-amino-1-hydroxyacetone 1-phosphate; 3-amino-1-hydroxyacetone-1-phosphate; 3-azaniumyl-2-oxopropyl phosphate

KEGG C11638; MetaCyc 1-AMINO-PROPAN-2-ONE-3-PHOSPHATE; ChEBI 57279

Formed in:
- H+ + 2-Amino-3-oxo-4-phosphonooxybutyrate => CO2 + 3-Amino-2-oxopropyl phosphate (rxn05116)
- NAD + 4-(Phosphonooxy)-threonine <=> NADH + CO2 + 3-Amino-2-oxopropyl phosphate (rxn11663, EC 1.1.1.262)
- NAD + 4-(Phosphonooxy)-L-threonine <=> NADH + CO2 + 3-Amino-2-oxopropyl phosphate (rxn23444, EC 1.1.1.262)
Consumed in:
- 1-deoxy-D-xylulose5-phosphate + 3-Amino-2-oxopropyl phosphate => 2 H2O + Phosphate + H+ + Pyridoxine phosphate (rxn04070, EC 2.6.99.2)
- 3-Amino-2-oxopropyl phosphate => NAD + 4-(Phosphonooxy)-threonine (rxn12223)